Reaction: a 3-oxo-Delta(5)-steroid = a 3-oxo-Delta(4)-steroid
Not balanced or not checked.
Compounds:
- a 3-oxo-Delta(5)-steroid (MNXM734926; chebi:47907), C19H27O*, charge 0, SMILES [*]C1CCC2C3CC=C4CC(=O)CCC4(C)C3CCC12C
- a 3-oxo-Delta(4)-steroid (MNXM735199; chebi:47909), C19H27O*, charge 0, SMILES [*]C1CCC2C3CCC4=CC(=O)CCC4(C)C3CCC12C

The same reaction in each source database:
- MetaCyc: a 3-oxo-delta5-steroid = a 3-oxo-Delta4-steroid
- Rhea: a 3-oxo-Delta(5)-steroid = a 3-oxo-Delta(4)-steroid
- ModelSEED: 3-oxo-D5-steroids = 3-Oxo-Delta-4-Steroids

Names: delta5-3-keto steroid isomerase; 3-oxosteroid delta5-delta4-isomerase; 3-oxosteroid isomerase; STEROID-DELTA-ISOMERASE-RXN.c; delta5(or delta4)-3-keto steroid isomerase; delta5-3-oxosteroid isomerase; delta5-ketosteroid isomerase; delta5-steroid isomerase; hydroxysteroid isomerase; steroid delta-isomerase; steroid isomerase; steroid Delta-isomerase
EC numbers: 5.3.3.1 (steroid Delta-isomerase)
Source identifiers: MetaCyc STEROID-DELTA-ISOMERASE-RXN, Rhea 14709, ModelSEED rxn27218
MetaNetX MNXR147729
